EC 2.7.1.36: mevalonate kinase (BRENDA) (part 2 of 5)
Reaction: ATP + (R)-mevalonate = ADP + (R)-5-phosphomevalonate

Cofactors:
- ADP; Trypanosoma brucei, Leishmania major [Sgraja 2007]
- ATP; Trypanosoma brucei, Homo sapiens, Rattus norvegicus, Streptococcus pneumoniae, Mus musculus [Sgraja 2007, Hoffmann 2005, Qiu 2006, Andreassi 2007, Kudoh 2009, Takase 2009]
- ATP (helix alpha2 and the preceding polypeptide adopt a conformation impeding access to the nucleotide triphosphate binding site suggesting that a conformational rearrangement is required to allow ATP binding, the ATP binding structure is distinct from related enzymes, overview); Leishmania major [Sgraja 2007]

Metals and ions:
- Ba2+ (at 5 mM 10% of activity with Mg2+); Sus scrofa [Soong Lee 1983]
- Ba2+ (can partially replace Mg2+ in activation); Rattus norvegicus, Sus scrofa [Soong Lee 1983]
- Ba2+ (weak stimulation); Hevea brasiliensis [Williamson 1965]
- Ca2+ (71% of activity with Mg2+); Sus scrofa [Soong Lee 1983]
- Ca2+ (at 5 mM 10% of the activity with Mn2+); Saccharomyces cerevisiae [Tchen 1958]
- Ca2+ (can partially replace Mn2+ in activation); Saccharomyces cerevisiae, Rattus norvegicus, Sus scrofa, Hevea brasiliensis [Tchen 1958, Soong Lee 1983, Williamson 1965]
- Ca2+ (can replace for Mg2+); Enterococcus faecalis [Hedl 2004]
- Co2+ (Co2+ enhances enzyme to a lesser degree than Mg2+); Aedes aegypti [Nyati 2015]
- Co2+ (approx. 15% of the activity with Mn2+ at 5 mM); Saccharomyces cerevisiae [Tchen 1958]
- Co2+ (approx. 18% of activity with Mg2+ or Mn2+ at 2 mM); Catharanthus roseus [Schulte 2000a]
- Co2+ (can partially replace Mn2+ in activation); Saccharomyces cerevisiae, Hevea brasiliensis [Tchen 1958, Williamson 1965]
- Co2+ (weak stimulation); Hevea brasiliensis [Williamson 1965]
- Fe2+ (approx. 30% of activity with Mg2+ or Mn2+ at 2 mM); Catharanthus roseus [Schulte 2000a]
- Fe2+ (at 5 mM about 10% of the activity with Mn2+); Saccharomyces cerevisiae [Tchen 1958]
- Fe2+ (can partially replace Mn2+ in activation); Saccharomyces cerevisiae [Tchen 1958]
- Fe2+ (weak stimulation); Hevea brasiliensis [Williamson 1965]
- Mg2+; Leishmania major, Homo sapiens, Rattus norvegicus [Sgraja 2007, Hoffmann 2005, Qiu 2006]
- Mg2+ (Mg2+ becomes increasingly active at higher concentrations and at sufficiently high concentrations the most active metal ion); Saccharomyces cerevisiae [Tchen 1958]
- Mg2+ (binding structure, overview); Streptococcus pneumoniae [Andreassi 2007]
- Mg2+ (in the presence of Mg2+, the enzyme has higher affinity for (R)-mevalonate than ATP); Aedes aegypti [Nyati 2015]
- Mg2+ (maximal activity at 4 mM); Hevea brasiliensis [Williamson 1965]
- Mg2+ (maximal activity at 4 mM, 77% of activity with Mn2+); Hevea brasiliensis [Williamson 1965]
- Mg2+ (maximal activity at 6-8 mM); Agave americana [Suarez 1977]
- Mg2+ (maximal activity at 9 mM); Phaseolus vulgaris [Gray 1973a]
- Mg2+ (presence of free ATP4- results in a biphasic Lineweaver-Burk plot with 2 apparent Km-values for MgATP2-: 0.14 mM and 0.006 mM); Rattus norvegicus, Sus scrofa [Soong Lee 1983]
- Mg2+ (required); Staphylococcus aureus, Enterococcus faecalis, Ginkgo biloba, Homo sapiens, Trypanosoma evansi, Methanosarcina mazei [Voynova 2004, Hedl 2004, Chen 2017, Li 2020, Duarte 2018, Glinos 2018, Miller 2018]
- Mg2+ (required for full activity, not replaceable by other divalent ions); Bacopa monnieri [Kumari 2015]
- Mg2+ (substrate MgATP); Phaseolus vulgaris, Staphylococcus aureus, Rattus norvegicus, Sus scrofa, Saccharomyces cerevisiae, Oryctolagus cuniculus, Pinus radiata, Citrus sp., Cucurbita pepo, Hevea brasiliensis, Cucumis melo, Sarcophaga bullata, Pinus pinaster, Agave americana, Kalanchoe crenata [Porter 1985]
- Mg2+ activates; Oryctolagus cuniculus [Markley 1961]
- Mg2+ Mn2+ or Mg2+ required; Oryctolagus cuniculus [Markley 1961]
- Mg2+ most active divalent cation; Oryctolagus cuniculus [Markley 1961]
- Mn2+ (25% of the activity with Mg2+); Staphylococcus aureus [Voynova 2004]
- Mn2+ (Mn2+ enhances enzyme to a lesser degree than Mg2+); Aedes aegypti [Nyati 2015]
- Mn2+ (as effectiv as Mg2+); Catharanthus roseus [Schulte 2000a]
- Mn2+ (can partially replace Mg2+ in activation, maximal activation at 2.5 mM, inhibition above); Sus scrofa [Soong Lee 1983]
- Mn2+ (can replace for Mg2+); Enterococcus faecalis [Hedl 2004]
- Mn2+ (divalent cation required for activity); Saccharomyces cerevisiae, Hevea brasiliensis, Catharanthus roseus [Tchen 1958, Williamson 1965, Schulte 2000a]
- Mn2+ (higher activation than with Mg2+ at concentrations below approx. 0.008 mM, lower activation than with Mg2+ above); Saccharomyces cerevisiae [Tchen 1958]
- Mn2+ (maximal acitvation at 2 mM, inhibition above); Agave americana [Suarez 1977]
- Mn2+ (maximal activation at 1 mM); Hevea brasiliensis [Williamson 1965]
- Mn2+ (maximal activation at 2 mM); Phaseolus vulgaris [Gray 1973a]
- Mn2+ (most active at low concentrations); Ricinus communis, Sus scrofa, Phaseolus vulgaris, Hevea brasiliensis [Shewry 1973, Soong Lee 1983, Gray 1973a, Williamson 1965]
- Mn2+ divalent cation required for activity; Oryctolagus cuniculus [Markley 1961]
- Mn2+ maximal activation at approx. 0.0013 mM; Oryctolagus cuniculus [Markley 1961]
- Sr2+ (can partially replace Mg2+ in activation, 8% of activity with Mg2+ at 5 mM); Sus scrofa [Soong Lee 1983]
- Zn2+ (approx. 35% of activity with Mg2+ or Mn2+ at 2 mM); Catharanthus roseus [Schulte 2000a]
- Zn2+ (at 5 mM about 30% of the activity of Mn2+); Saccharomyces cerevisiae [Tchen 1958]
- Zn2+ (can partially replace Mn2+ in activation); Saccharomyces cerevisiae [Tchen 1958]
- Zn2+ (can replace for Mg2+); Enterococcus faecalis [Hedl 2004]

Activators (+):
- arsenate (hyperbolic activation curve, 13% activation at 25 mM, 87% activation at 500 mM); Sus scrofa [Soong Lee 1983]
- atorvastatin (besides increases in mRNA level of HMG CoA reductase, treatment increases hepatic mRNA levels of both mevalonate kinase and cob(I)alamin adenosyltransferase); Mus musculus [Murphy 2007]
- ATP4- (most effective activator, maximal activation at 8 mM); Sus scrofa [Soong Lee 1983]
- cysteine (not required for activity); Hevea brasiliensis [Williamson 1965]
- cysteine or to a lesser extent other SH-compounds required; Oryctolagus cuniculus [Markley 1961]
- iodoacetamide (10 mM, 20% activation); Phaseolus vulgaris [Gray 1973a]
- phosphate (50% activation at 100 mM); Sus scrofa [Soong Lee 1983]
- phosphate required for activity; Oryctolagus cuniculus [Markley 1961]
- testosterone (treatment of meibomian gland stimulates a significant increase in the mRNA levels of mevalonate kinase, phosphomevalonate kinase, mevalonate diphosphate decarboxylase, isopentenyl diphosphate isomerase, geranylgeranyl diphosphate synthase, squalene epoxidase, lanosterol synthase, lanosterol demethylase, and DELTA7-sterol reductase); Mus musculus [Schirra 2007]
- UTP (stimulation of ATP utilization); Saccharomyces cerevisiae [Tchen 1958]

Inhibitors (-):
- no inhibition with AMP; Enterococcus faecalis [Hedl 2004]
- not inhibited by R-mevalonate 5-diphosphate, geraniol and dolichol up to 0.084, 0.226 and 0.68 mM, respectively; Homo sapiens [Hinson 1997]
- not inhibited by by isopentenyl diphosphate and dimethylallyl diphosphate; Aedes aegypti [Nyati 2015]
- not inhibited by iodoacetamide; Hevea brasiliensis [Williamson 1965]
- not inhibited by isopentenyl and dimethyldiphosphate and phosphate; Sus scrofa [Porter 1985]
- organic synthesis of bisubstrate analogues, organic synthesis and biological characterization of bifunctional molecules, which can inhibit both MVK and mevalonate 5-diphosphate decarboxylase; Rattus norvegicus [Qiu 2006]
- synthesis of a series of C3-substituted mevalonate analogues to probe the steric and electronic requirements of the mevalonate kinase active site for development of specific mechanism-based inhibitors, overview; Streptococcus pneumoniae [Kudoh 2009]
- the enzyme is not inhibited by dimethylallyl diphosphate, geranyl diphosphate, farnesyl diphosphate, isopentenyl monophosphate, and diphosphomevalonate; Methanosarcina mazei [Primak 2011]
- (3R),(5S)-P'-geranyl 3,5,8-trihydroxy-3-methyloctanate 8-diphosphate; Rattus norvegicus [Qiu 2006]
- (3S),(5R)-P'-geranyl 3,5,8-trihydroxy-3-methyloctanate 8-diphosphate; Rattus norvegicus [Qiu 2006]
- 25-hydroxycholesterol (expression of mevalonate kinase is regulated by sterol response element-binding protein-1, which is sensitive to the cllular concentration of 25-hydroxycholesterol. Presence of 25-hydroxycholesterol inhibits mevalonate kinase expression and subsequently its binding to luteinizing hormone receptor mRNA); Homo sapiens [Wang 2007]
- 3,3-dimethylallyl diphosphate; Homo sapiens [Hinson 1997]
- 5-diphosphomevalonate (allosteric and potent inhibition, the molecule functions as a partial bisubstrate analogue that elicits a ternary-complex-like form of the enzyme, binding structure, overview); Streptococcus pneumoniae [Andreassi 2007]
- 5-phosphomevalonate (product inhibition, non-competitive with ATP and mevalonate); Staphylococcus aureus [Voynova 2004]
- 8-[[hydroxy(phosphonooxy)phosphoryl]oxy]octanoic acid; Rattus norvegicus [Qiu 2006]
- ADP; Enterococcus faecalis [Hedl 2004]
- ADP (product inhibition vs. ATP at concentration above 2 mM); Catharanthus roseus [Schulte 2000a]
- ADP (very weak inhibition); Phaseolus vulgaris [Gray 1973a]
- CuSO4 (0.1 mM, 56% inhibition, 1 mM, 77% inhibition); Hevea brasiliensis [Williamson 1965]
- CuSO4 (10 mM, almost complete inhibition); Phaseolus vulgaris [Gray 1973a]
- diphosphomevalonate (functions as a partial bisubstrate analogue and elicits a ternary-complex like form of the enzyme); Streptococcus pneumoniae [Andreassi 2007]
- diphosphomevalonate (strong feedback inhibitor of the enzyme); Streptococcus pneumoniae [Kudoh 2009]
- dolichol phosphate; Homo sapiens [Hinson 1997]
- EDTA; Hevea brasiliensis [Williamson 1965]
- EDTA (10 mM, almost complete inhibition); Pinus pinaster [Suarez 1974]
- estradiol (together with follicle-stimulating hormone, decreases mevalonate kinase mRNA levels, resulting in up-regulation of luteinizing hormone receptor mRNA that is inversely correlated to mevalonate kinase mRNA expression); Rattus norvegicus [Ikeda 2008]
- farnesol; Homo sapiens [Hinson 1997]
- farnesyl diphosphate; Hevea brasiliensis, Phaseolus vulgaris, Cucumis melo, Saccharomyces cerevisiae, Rattus norvegicus, Homo sapiens, Sus scrofa, Aedes aegypti [Porter 1985, Gray 1972, Tanaka 1990, Hinson 1997, Houten 2000, Nyati 2015]
- farnesyl diphosphate (0.01 mM, 65% inhibition); Methanocaldococcus jannaschii [Huang 1999]
- farnesyl diphosphate (0.3 mM, approx. 75% inhibition); Phaseolus vulgaris [Gray 1973a]
- farnesyl diphosphate (competitive vs. ATP); Catharanthus roseus [Schulte 2000a]
- farnesyl diphosphate (competitive with ATP); Rattus norvegicus [Chu 2003c]
- farnesyl diphosphate (feedback inhibition, competitive with ATP); Homo sapiens, Rattus norvegicus, Staphylococcus aureus [Voynova 2004]
- farnesyl diphosphate (feedback regulation); Homo sapiens [Fu 2008]
- farnesyl diphosphate (potent inhibitor); Sus scrofa [Porter 1985]
- farnesyl thiodiphosphate (competitive with ATP, feedback regulation); Rattus norvegicus [Fu 2008]
- farnesyl thiodiphosphate (feedback inhibition, competitive with ATP); Homo sapiens, Rattus norvegicus, Staphylococcus aureus [Voynova 2004]
- follicle-stimulating hormone (together with estradiol, decreases mevalonate kinase mRNA levels, resulting in up-regulation of luteinizing hormone receptor mRNA that is inversely correlated to mevalonate kinase mRNA expression); Rattus norvegicus [Ikeda 2008]
- geranyl diphosphate; Hevea brasiliensis, Phaseolus vulgaris, Cucumis melo, Saccharomyces cerevisiae, Homo sapiens, Sus scrofa, Rattus norvegicus, Aedes aegypti [Porter 1985, Gray 1972, Hinson 1997, Houten 2000, Qiu 2006, Nyati 2015]
- geranyl diphosphate (0.01 mM, 55% inhibition); Methanocaldococcus jannaschii [Huang 1999]
- geranyl diphosphate (0.3 mM, approx. 10% inhibition); Phaseolus vulgaris [Gray 1973a]
- geranyl diphosphate (competitive with ATP); Rattus norvegicus [Chu 2003c]
- geranyl diphosphate (potent inhibitor); Sus scrofa [Porter 1985]
- geranylgeranyl diphosphate; Cucumis melo, Hevea brasiliensis, Phaseolus vulgaris, Saccharomyces cerevisiae, Homo sapiens, Aedes aegypti [Gray 1972, Hinson 1997, Nyati 2015]
- geranylgeranyl diphosphate (0.3 mM, approx. 90% inhibition); Phaseolus vulgaris [Gray 1973a]
- geranylgeranyl diphosphate (competitive with ATP); Rattus norvegicus [Chu 2003c]
- HgCl2 (0.1 mM, 90% inhibition); Hevea brasiliensis [Williamson 1965]
- isopentenyl diphosphate; Homo sapiens [Hinson 1997]
- lovastatin (inhibition of isoprenoid pathway, resulting in a dose-dependent reduction of amyloid formed compared with mononuclear cells that are exposed only to serum amyloid. The inhibitory effects of lovastatin are reversible by addition of farnesol but not geranylgeraniol. Farnesyl transferase inhibition also inhibits amyloidogenesis); Homo sapiens [van der hilst 2008]
- mevalonate (at high concentrations); Phaseolus vulgaris [Gray 1973a]
- mevalonate (substrate inhibition at millimolar concentrations, 50% inhibition at 2.88 mM); Staphylococcus aureus [Voynova 2004]
- mevalonate 5-diphosphate; Rattus norvegicus [Qiu 2006]
- mevalonate 5-phosphate (0.3 mM, approx. 45% inhibition); Phaseolus vulgaris [Gray 1973a]
- mevalonate 5-phosphate (noncompetitive vs. ATP, mixed-type vs. mevalonate); Catharanthus roseus [Schulte 2000a]
- Mn2+ (inhibition above 2.5 mM); Sus scrofa [Soong Lee 1983]
- Mn2+ (inhibition at 10 mM in crude extracts); Pinus pinaster [Suarez 1974]
- Mn2+ (inhibition at high concentrations); Phaseolus vulgaris, Agave americana [Gray 1973a, Suarez 1977]
- N-ethylmaleimide (0.1 mM, 66% inhibition, 1 mM, 94% inhibition); Hevea brasiliensis [Williamson 1965]
- P'-geranyl 3,5,7-trihydroxy-3-methylheptanate 7-diphosphate; Rattus norvegicus [Qiu 2006]
- P'-geranyl 3,5,8-trihydroxy-3-methyloctanate 8-diphosphate; Rattus norvegicus [Qiu 2006]
- P'-geranyl 3,5,9-trihydroxy-3-methylnonanate 9-diphosphate; Rattus norvegicus [Qiu 2006]
- P'-geranyl octanate 8-diphosphate; Rattus norvegicus [Qiu 2006]
- p-chloromercuribenzoate (0.1 mM, 83% inhibition, completely reversed by reduced glutathione); Saccharomyces cerevisiae [Tchen 1958]
- p-chloromercuribenzoate (0.1 mM, 95% inhibition, 1 mM, complete inhibition); Hevea brasiliensis [Williamson 1965]
- p-chloromercuribenzoate (1 mM, almost complete inhibition); Phaseolus vulgaris [Gray 1973a]
- p-chloromercuribenzoate activity can be almost completely restored by incubation with an excess of cysteine; Oryctolagus cuniculus [Markley 1961]
- phytyl diphosphate; Cucumis melo, Hevea brasiliensis, Phaseolus vulgaris, Saccharomyces cerevisiae [Gray 1972]
- phytyl diphosphate (0.3 mM, almost complete inhibition); Phaseolus vulgaris [Gray 1973a]
- prenyl phosphates (competitive with ATP); Rattus norvegicus [Chu 2003c]
- pyridoxal 5'-phosphate; Sus scrofa [Soler 1979]
- SH-group directed reagent; Sus scrofa [Soler 1979]
- ZnSO4 (0.1 mM, 90% inhibition); Hevea brasiliensis [Williamson 1965]

Ki:
- 0.000029 mM for farnesyl thiodiphosphate (pH 7.5, 30°C); Homo sapiens [Voynova 2004]
- 0.000034 mM for farnesyl diphosphate (wild-type, 30°C, pH 7.5); Homo sapiens [Fu 2008]
- 0.000035 mM for farnesyl diphosphate (pH 7.5, 30°C); Homo sapiens [Voynova 2004]
- 0.0000553 mM for farnesyl diphosphate (mutant I56A, 30°C, pH 7.5); Homo sapiens [Fu 2008]
- 0.0000626 mM for farnesyl diphosphate (mutant Y149A, 30°C, pH 7.5); Homo sapiens [Fu 2008]
- 0.0000734 mM for farnesyl diphosphate (mutant L54A, 30°C, pH 7.5); Homo sapiens [Fu 2008]
- 0.0000749 mM for farnesyl diphosphate (mutant T104A, 30°C, pH 7.5); Homo sapiens [Fu 2008]
- 0.0000857 mM for farnesyl diphosphate (mutant R388X, 30°C, pH 7.5); Homo sapiens [Fu 2008]
- 0.0001 mM for farnesyl diphosphate (pH 7.5, 30°C); Catharanthus roseus [Schulte 2000a]
- 0.000104 mM for farnesyl diphosphate (pH 7.0, 25°C, recombinant mevalonate kinase); Homo sapiens [Hinson 1997]
- 0.0001807 mM for farnesyl diphosphate (mutant I196A, 30°C, pH 7.5); Homo sapiens [Fu 2008]
- 0.00035 mM for farnesyl diphosphate (pH 7.5, 30°C); Rattus norvegicus [Voynova 2004]
- 0.00044 mM for farnesyl diphosphate (at pH 7.5, temperature not specified in the publication); Aedes aegypti [Nyati 2015]
- 0.00047 mM for farnesyl thiodiphosphate (pH 7.5, 30°C); Rattus norvegicus [Voynova 2004]
- 0.00055 mM for geranyl diphosphate (at pH 7.5, temperature not specified in the publication); Aedes aegypti [Nyati 2015]
- 0.00093 mM for geranylgeranyl diphosphate (at pH 7.5, temperature not specified in the publication); Aedes aegypti [Nyati 2015]
- 0.0013 mM for farnesyl diphosphate (pH 7.0, 30°C); Saccharomyces cerevisiae [Gray 1972]
- 0.001313 mM for farnesyl diphosphate (mutant T104A/I196A, 30°C, pH 7.5); Homo sapiens [Fu 2008]
- 0.001713 mM for farnesyl diphosphate (mutant T104A/I196A/R388X, 30°C, pH 7.5); Homo sapiens [Fu 2008]
- 0.002 mM for farnesyl diphosphate (liver mevalonate kinase); Sus scrofa [Houten 2000]
- 0.002 mM for geranyl diphosphate (liver mevalonate kinase); Sus scrofa [Houten 2000]
- 0.0023 mM for geranyl diphosphate (pH 7.0, 30°C); Saccharomyces cerevisiae [Gray 1972]
- 0.0025 mM for farnesyl diphosphate; Rattus norvegicus [Houten 2000]
- 0.0025 mM for farnesyl diphosphate (pH 7.0, 25°C); Rattus norvegicus [Tanaka 1990]
- 0.0036 mM for phytyl diphosphate (pH 7.0, 30°C); Phaseolus vulgaris [Gray 1972]
- 0.0039 mM for phytyl diphosphate (pH 7.0, 30°C); Hevea brasiliensis [Gray 1972]
- 0.0052 mM for farnesyl diphosphate (pH 7.0, 30°C); Hevea brasiliensis [Gray 1972]
- 0.0071 mM for farnesyl diphosphate (pH 7.0, 30°C); Phaseolus vulgaris [Gray 1972]
- 0.009 mM for phytyl diphosphate (pH 7.0, 30°C); Saccharomyces cerevisiae [Gray 1972]
- 0.011 mM for farnesyl diphosphate (pH 7.0, 30°C); Cucumis melo [Gray 1972]
- 0.016 mM for isopentenyl diphosphate (pH 7.0, 25°C, recombinant mevalonate kinase); Homo sapiens [Hinson 1997]
- 0.016 mM for phytyl diphosphate (pH 7.0, 30°C); Cucumis melo [Gray 1972]
- 0.018 mM for geranyl diphosphate (pH 7.0, 30°C); Hevea brasiliensis [Gray 1972]
- 0.02 mM for 3,3-dimethylallyl diphosphate (pH 7.0, 25°C, recombinant mevalonate kinase); Homo sapiens [Hinson 1997]
- 0.022 mM for geranylgeranyl diphosphate (pH 7.0, 30°C); Saccharomyces cerevisiae [Gray 1972]
- 0.028 mM for geranyl diphosphate (pH 7.0, 30°C); Cucumis melo [Gray 1972]
- 0.031 mM for geranyl diphosphate (pH 7.0, 30°C); Phaseolus vulgaris [Gray 1972]
- 0.045 mM for farnesyl thiodiphosphate (pH 7.5, 30°C); Staphylococcus aureus [Voynova 2004]
- 0.046 mM for farnesyl diphosphate (pH 7.5, 30°C); Staphylococcus aureus [Voynova 2004]
- 0.049 mM for geranylgeranyl diphosphate (pH 7.0, 30°C); Phaseolus vulgaris, Hevea brasiliensis [Gray 1972]
- 0.059 mM for geranylgeranyl diphosphate (pH 7.0, 25°C, recombinant mevalonate kinase); Homo sapiens [Hinson 1997]
- 0.072 mM for farnesol (pH 7.0, 25°C, recombinant mevalonate kinase); Homo sapiens [Hinson 1997]
- 0.083 mM for dolichol phosphate (pH 7.0, 25°C, recombinant mevalonate kinase); Homo sapiens [Hinson 1997]
- 0.115 mM for geranylgeranyl diphosphate (pH 7.0, 30°C); Cucumis melo [Gray 1972]
- 0.116 mM for geranyl diphosphate; Homo sapiens [Houten 2000]
- 0.116 mM for geranyl diphosphate (pH 7.0, 25°C, recombinant mevalonate kinase); Homo sapiens [Hinson 1997]
- 2.7 mM for ADP (pH 10, 37°C); Enterococcus faecalis [Hedl 2004]

IC50:
- 0.0025 mM for (3S),(5R)-P'-geranyl 3,5,8-trihydroxy-3-methyloctanate 8-diphosphate (pH 7.0, 30°C); Rattus norvegicus [Qiu 2006]
- 0.0038 mM for P'-geranyl 3,5,8-trihydroxy-3-methyloctanate 8-diphosphate (pH 7.0, 30°C); Rattus norvegicus [Qiu 2006]
- 0.0039 mM for P'-geranyl 3,5,9-trihydroxy-3-methylnonanate 9-diphosphate (pH 7.0, 30°C); Rattus norvegicus [Qiu 2006]
- 0.005 mM for geranyl diphosphate; Rattus norvegicus [Qiu 2006]
- 0.0055 mM for P'-geranyl octanate 8-diphosphate (pH 7.0, 30°C); Rattus norvegicus [Qiu 2006]
- 0.0075 mM for (3R),(5S)-P'-geranyl 3,5,8-trihydroxy-3-methyloctanate 8-diphosphate (pH 7.0, 30°C); Rattus norvegicus [Qiu 2006]
- 0.008 mM for P'-geranyl 3,5,7-trihydroxy-3-methylheptanate 7-diphosphate (pH 7.0, 30°C); Rattus norvegicus [Qiu 2006]
- 0.18 mM for mevalonate 5-diphosphate; Rattus norvegicus [Qiu 2006]
- 0.45 mM for 8-[[hydroxy(phosphonooxy)phosphoryl]oxy]octanoic acid (pH 7.0, 30°C); Rattus norvegicus [Qiu 2006]

KM:
- Michaelis-Menten kinetics; Methanosarcina mazei [Miller 2018]
- 0.012 mM for mevalonate (mutant D204N, pH 7.0, 30°C); Homo sapiens [Potter 1997b]
- 0.019 mM for (RS)mevalonate (liver mevalonate kinase); Sus scrofa [Houten 2000]
- 0.024 mM for (R,S)mevalonate; Homo sapiens [Rios 2001]
- 0.024 mM for mevalonate (wild-type, pH 7.0, 30°C); Homo sapiens [Potter 1997b]
- 0.025 mM for ATP (mutant D204A, pH 7.0, 30°C); Homo sapiens [Potter 1997b]
- 0.0324 mM for (R)-mevalonate (mutant T104A, 30°C, pH 7.5); Homo sapiens [Fu 2008]
- 0.035 mM for (R)-mevalonate (native enzyme, pH 7.5, 25°C); Rattus norvegicus [Chu 2003c]
- 0.035 mM for (R)-mevalonate (wild-type, pH 7.5, 34°C); Rattus norvegicus [Chu 2007]
- 0.035 mM for (R,S)-mevalonate (pH 7.5, 25°C, recombinant mevalonate kinase); Rattus norvegicus [Chu 2003a]
- 0.0403 mM for ATP (mutant T104A, 30°C, pH 7.5); Homo sapiens [Fu 2008]
- 0.0408 mM for (R)-mevalonate (wild-type, 30°C, pH 7.5); Homo sapiens [Fu 2008]
- 0.041 mM for R,S-mevalonate (pH 7.5, 30°C); Staphylococcus aureus [Voynova 2004]
- 0.0426 mM for RS-mevalonate (pH 7.0, 30°C, enzyme from etiolated cotyledons); Phaseolus vulgaris [Gray 1973a]
- 0.0459 mM for (R)-mevalonate (mutant R388X, 30°C, pH 7.5); Homo sapiens [Fu 2008]
- 0.046 mM for RS-mevalonate (pH 7.0, 30°C, leaf enzyme); Phaseolus vulgaris [Gray 1973a]
- 0.0473 mM for (R)-mevalonate (mutant L54A, 30°C, pH 7.5); Homo sapiens [Fu 2008]
- 0.05 mM for Co-adenosine 5'-O-(2-thio-(R)-triphosphate) (pH 8.0); Sus scrofa [Soong Lee 1984]
- 0.05 mM for mevalonate (pH 7.9, 37°C); Agave americana [Suarez 1977]
- 0.052 mM for mevalonate (mutant E19D, pH 7.0, 30°C); Homo sapiens [Potter 1997b]
- 0.058 mM for Zn-adenosine 5'-O-(2-thio-(S)-triphosphate) (pH 8.0); Sus scrofa [Soong Lee 1984]
- 0.059 mM for Cd-adenosine 5'-O-(2-thio-(R)-triphosphate) (pH 8.0); Sus scrofa [Soong Lee 1984]
- 0.061 mM for (R)-mevalonate (mutant C281S, pH 7.5, 34°C); Methanocaldococcus jannaschii [Chu 2007]
- 0.066 mM for ATP (mutant D204N, pH 7.0, 30°C); Homo sapiens [Potter 1997b]
- 0.068 mM for (R)-mevalonate (apparent value, in 50 mM Tris, 50 mM NaCl (pH 7.6), at 30°C); Methanosarcina mazei [Primak 2011]
- 0.069 mM for (R,S)-mevalonate (pH 8.0, 70°C, recombinant mevalonate kinase); Methanocaldococcus jannaschii [Huang 1999]
- 0.069 mM for (RS)mevalonate; Methanocaldococcus jannaschii [Houten 2000]
- 0.069 mM for (RS)mevalonate (recombinant mevalonate kinase); Sus scrofa [Houten 2000]
- 0.07 mM for (R)-mevalonate (mutant C107A, pH 7.5, 34°C); Methanocaldococcus jannaschii [Chu 2007]
- 0.071 mM for (R)-mevalonate (mutant C107A/C281A, pH 7.5, 34°C); Methanocaldococcus jannaschii [Chu 2007]
- 0.074 mM for ATP; Homo sapiens [Rios 2001]
- 0.074 mM for ATP (wild-type, pH 7.0, 30°C); Homo sapiens [Potter 1997b]
- 0.0745 mM for (R)-mevalonate (mutant T104A/I196A, 30°C, pH 7.5); Homo sapiens [Fu 2008]
- 0.075 mM for Mn-adenosine 5'-O-(2-thio-(S)-triphosphate) (pH 8.0); Sus scrofa [Soong Lee 1984]
- 0.076 mM for (R)-mevalonate (mutant C107S, pH 7.5, 34°C); Methanocaldococcus jannaschii [Chu 2007]
- 0.076 mM for mevalonate (pH 7.5, 30°C); Catharanthus roseus [Schulte 2000a]
- 0.08 mM for mevalonate (pH 7.9, 37°C); Pinus pinaster [Suarez 1974]
- 0.09 mM for (R)-mevalonate (at pH 7.5, temperature not specified in the publication); Aedes aegypti [Nyati 2015]
- 0.09 mM for Co-adenosine 5'-O-(1-thio-(R)-triphosphate) (pH 8.0); Sus scrofa [Soong Lee 1984]
- 0.091 mM for Ni-adenosine 5'-O-(2-thio-(R)-triphosphate) (pH 8.0); Sus scrofa [Soong Lee 1984]
- 0.092 mM for ATP (pH 8.0, 70°C, recombinant mevalonate kinase); Methanocaldococcus jannaschii [Huang 1999]
- 0.092 mM for ATP (recombinant mevalonate kinase); Sus scrofa [Houten 2000]
- 0.1 mM for ATP (V377I mutant mevalonate kinase); Homo sapiens [Rios 2001]
- 0.1 mM for Co-adenosine 5'-O-(2-thio-(S)-triphosphate) (pH 8.0); Sus scrofa [Soong Lee 1984]
- 0.106 mM for (R)-mevalonate (mutant C281A, pH 7.5, 34°C); Methanocaldococcus jannaschii [Chu 2007]
- 0.106 mM for (R)-mevalonate (wild-type, pH 7.5, 34°C); Methanocaldococcus jannaschii [Chu 2007]
- 0.11 mM for mevalonate (mutant E296Q, pH 7.0, 30°C); Homo sapiens [Potter 1997b]
- 0.11 mM for mevalonate (pH 7.5, 34°C); Methanocaldococcus jannaschii [Chu 2003b]
- 0.111 mM for (R)-mevalonate (mutant C107S/C281S, pH 7.5, 34°C); Methanocaldococcus jannaschii [Chu 2007]
- 0.113 mM for ATP (mutant E19D, pH 7.0, 30°C); Homo sapiens [Potter 1997b]
- 0.1163 mM for (R)-mevalonate (mutant I196A, 30°C, pH 7.5); Homo sapiens [Fu 2008]
- 0.12 mM for Mg-adenosine 5'-O-(2-thio-(S)-triphosphate) (pH 8.0); Sus scrofa [Soong Lee 1984]
- 0.12 mM for Zn-adenosine 5'-O-(2-thio-(R)-triphosphate) (pH 8.0); Sus scrofa [Soong Lee 1984]
- 0.13 mM for ATP (pH 7.5, 30°C); Catharanthus roseus [Schulte 2000a]
- 0.13 mM for DL-mevalonate (pH 7.5, 30°C); Hevea brasiliensis [Williamson 1965]
- 0.131 mM for ATP (mutant E296Q, pH 7.0, 30°C); Homo sapiens [Potter 1997b]
- 0.14 mM for ATP (at pH 7.5, temperature not specified in the publication); Aedes aegypti [Nyati 2015]
- 0.14 mM for ATP (pH 7.9, 37°C); Agave americana, Pinus pinaster [Suarez 1977, Suarez 1974]
- 0.14 mM for Ca-adenosine 5'-O-(2-thio-(S)-triphosphate) (pH 8.0); Sus scrofa [Soong Lee 1984]
- 0.14 mM for Ni-adenosine 5'-O-(2-thio-(S)-triphosphate) (pH 8.0); Sus scrofa [Soong Lee 1984]
- 0.1474 mM for ATP (at pH 7.0 and 30°C); Bacopa monnieri [Kumari 2015]
- 0.15 mM for (R,S)-mevalonate (pH 7.0, 25°C, recombinant mevalonate kinase); Homo sapiens [Hinson 1997]
- 0.15 mM for ATP (pH 7.5, 30°C, recombinant S145A mutant mevalonate kinase); Homo sapiens [Cho 2001]
- 0.16 mM for Mg-adenosine 5'-O-(1-thio-(S)-triphosphate) (pH 8.0); Sus scrofa [Soong Lee 1984]
- 0.166 mM for ATP (pH 7.0, 30°C, K13M mevalonate kinase); Rattus norvegicus [Potter 1997a]
- 0.167 mM for (R,S)mevalonate (V377I mutant mevalonate kinase); Homo sapiens [Rios 2001]
- 0.1784 mM for ATP (wild-type, 30°C, pH 7.5); Homo sapiens [Fu 2008]
- 0.186 mM for (R)-mevalonate (mutant A141C, pH 7.5, 34°C); Rattus norvegicus [Chu 2007]
- 0.2 mM for Co-adenosine 5'-O-(1-thio-(S)-triphosphate) (pH 8.0); Sus scrofa [Soong Lee 1984]
- 0.2 mM for mevalonate (mutant D204A, pH 7.0, 30°C); Homo sapiens [Potter 1997b]
- 0.22 mM for Cd-adenosine 5'-O-(1-thio-(R)-triphosphate) (pH 8.0); Sus scrofa [Soong Lee 1984]
- 0.228 mM for (R)-mevalonate (mutant I56A, 30°C, pH 7.5); Homo sapiens [Fu 2008]
- 0.2321 mM for ATP (mutant L54A, 30°C, pH 7.5); Homo sapiens [Fu 2008]
- 0.25 mM for mevalonate (pH 7.5, 34°C, K272R mutant mevalonate kinase); Methanocaldococcus jannaschii [Chu 2003b]
- 0.253 mM for mevalonate (pH 7.5, 30°C, recombinant S145A mevalonate kinase); Homo sapiens [Cho 2001]
- 0.26 mM for ATP; Ricinus communis [Shewry 1973]
- 0.27 mM for (RS)-mevalonate (pH 7.0, 25°C); Rattus norvegicus [Tanaka 1990]
- 0.27 mM for (RS)mevalonate (liver mevalonate kinase); Rattus norvegicus [Houten 2000]
- 0.28 mM for Cd-adenosine 5'-O-(1-thio-(S)-triphosphate) (pH 8.0); Sus scrofa [Soong Lee 1984]
- 0.288 mM for (R,S)-mevalonate (pH 7.0, 30°C); Rattus norvegicus [Potter 1997a]
- 0.29 mM for Mn-adenosine 5'-O-(2-thio-(R)-triphosphate) (pH 8.0); Sus scrofa [Soong Lee 1984]
- 0.3 mM for ATP (liver mevalonate kinase); Sus scrofa [Houten 2000]
- 0.3 mM for GTP (pH 10, 37°C); Enterococcus faecalis [Hedl 2004]
- 0.3018 mM for ATP (mutant I196A, 30°C, pH 7.5); Homo sapiens [Fu 2008]
- 0.3077 mM for ATP (mutant T104A/I196A, 30°C, pH 7.5); Homo sapiens [Fu 2008]
- 0.323 mM for (R)-mevalonate (mutant Y149A, 30°C, pH 7.5); Homo sapiens [Fu 2008]
- 0.33 mM for (R)-mevalonate (pH 10, 37°C); Enterococcus faecalis [Hedl 2004]
- 0.3319 mM for (R)-mevalonate (at pH 7.0 and 30°C); Bacopa monnieri [Kumari 2015]
- 0.339 mM for ATP (pH 7.5, 30°C); Staphylococcus aureus [Voynova 2004]
- 0.38 mM for ATP (pH 7.5, 30°C, recombinant T243A mevalonate kinase); Homo sapiens [Cho 2001]
- 0.3954 mM for ATP (mutant T104A/I196A/R388X, 30°C, pH 7.5); Homo sapiens [Fu 2008]
- 0.41 mM for ATP (pH 7.5, 30°C, recombinant S146A mevalonate kinase); Homo sapiens [Cho 2001]
- 0.44 mM for ATP (pH 7.0, 25°C, recombinant mevalonate kinase); Homo sapiens [Hinson 1997]

References:
[Tchen 1958] Tchen, T.T. Mevalonic kinase: purification and properties (1958), J. Biol. Chem., 233, 1100-1103.
[Markley 1961] Markley, K.; Smallan, E. Mevalonic kinase in rabbit liver (1961), Biochim. Biophys. Acta, 47, 327-335.
[Porter 1985] Porter, J.W. Mevalonate kinase (1985), Methods Enzymol., 110, 71-78.
[Soler 1979] Soler, M.; Jabalquinto, A.M.; Beytia, E. Hog liver mevalonate kinase: inactivation by pyridoxal-5-phosphate and evidence of dead-end inhibition by one of the substrates (1979), Int. J. Biochem., 10, 931-935.
[Shewry 1973] Shewry, P.R.; Stobart, A.K. Properties of castor bean mevalonic acid kinase (1973), Plant Sci. Lett., 1, 473-477.
[Soong Lee 1983] Soong Lee, C.; O'Sullivan, W.J. An improved purification procedure, an alternative assay and activation of mevalonate kinase by ATP (1983), Biochim. Biophys. Acta, 747, 215-224.
[Gray 1972] Gray, J.C.; Kekwick, R.G.O. The inhibition of plant mevalonate kinase preparations by prenyl pyrophosphates (1972), Biochim. Biophys. Acta, 279, 290-296.
[Gray 1973a] Gray, J.C.; Kekwick, R.G.O. Mevalonate kinase in green leaves and etiolated cotyledons of the french bean Phaseolus vulgaris (1973), Biochem. J., 133, 335-347.
[Tanaka 1990] Tanaka, R.D.; Schafer, B.L.; Lee, L.Y.; Freudenberger, J.S.; Mosley, S.T. Purification and regulation of mevalonate kinase from rat liver (1990), J. Biol. Chem., 265, 2391-2398.
[Suarez 1977] Suarez, D.; Garcia-Peregrin, E. Properties and partial purification of mevalonate kinase from Agave americana (1977), Phytochemistry, 16, 661-665.
[Soong Lee 1984] Soong Lee, C.; O'Sullivan, W.J.O. Phosphorothioate analogues of adenosine triphosphate as substrates of the mevalonate kinase reaction (1984), Biochim. Biophys. Acta, 787, 131-137.
[Williamson 1965] Williamson, I.P.; Kekwick, R.G.O. The formation of 5-phosphomevalonate by mevalonate kinase in Hevea brasiliensis latex (1965), Biochem. J., 96, 862-871.
[Suarez 1974] Suarez, D.; Garcia-Peregrin, E.; Mayor, F. Mevalonate kinase from Pinus pinaster seedlings (1974), Phytochemistry, 13, 1059-1063.
[Hinson 1997] Hinson, D.D.; Chambliss, K.L.; Toth, M.J.; Tanaka, R.D.; Gibson, K.M. Post-translational regulation of mevalonate kinase by intermediates of the cholesterol and nonsterol isoprene biosynthetic pathways (1997), J. Lipid Res., 38, 2216-2223.
[Potter 1997a] Potter, D.; Wojnar, J.M.; Narasimhan, C.; Miziorko, H.M. Identification and functional characterization of an active-site lysine in mevalonate kinase (1997), J. Biol. Chem., 272, 5741-5746.
[Huang 1999] Huang, K.X.; Scott, A.I.; Bennett, G.N. Overexpression, purification, and characterization of the thermostable mevalonate kinase from Methanococcus jannaschii (1999), Protein Expr. Purif., 17, 33-40.
[Schulte 2000a] Schulte, A.E.; van der Heijden, R.; Verpoorte, R. Purification and characterization of mevalonate kinase from suspension-cultured cells of Catharanthus roseus (L.) G. Don (2000), Arch. Biochem. Biophys., 378, 287-298.
[Houten 2000] Houten, S.M.; Wanders, R.J.; Waterham, H.R. Biochemical and genetic aspects of mevalonate kinase and its deficiency (2000), Biochim. Biophys. Acta, 1529, 19-32.
[Rios 2001] Rios, S.E.; Cho, Y.K.; Miziorko, H.M. Characterization of mevalonate kinase V377I, a mutant implicated in defective isoprenoid biosynthesis and HIDS/periodic fever syndrome (2001), Biochim. Biophys. Acta, 1531, 165-168.
[Cho 2001] Cho, Y.K.; Rios, S.E.; Kim, J.J.; Miziorko, H.M. Investigation of invariant serine/threonine residues in mevalonate kinase. Tests of the functional significance of a proposed substrate binding motif and a site implicated in human inherited disease (2001), J. Biol. Chem., 276, 12573-12578.
[Chu 2003a] Chu, X.; Li, D. Cloning, expression, and purification of His-tagged rat mevalonate kinase (2003), Protein Expr. Purif., 27, 165-170.
[Chu 2003b] Chu, X.; Liu, X.; Yau, M.; Leung, Y.C.; Li, D. Expression and purification of Arg196 and Lys272 mutants of mevalonate kinase from Methanococcus jannaschii (2003), Protein Expr. Purif., 30, 210-218.
[Voynova 2004] Voynova, N.E.; Rios, S.E.; Miziorko, H.M. Staphylococcus aureus mevalonate kinase: isolation and characterization of an enzyme of the isoprenoid biosynthetic pathway (2004), J. Bacteriol., 186, 61-67.
[Chu 2003c] Chu, X.; Li, D. Expression, purification, and characterization of His20 mutants of rat mevalonate kinase (2003), Protein Expr. Purif., 32, 75-82.
[Hedl 2004] Hedl, M.; Rodwell, V.W. Enterococcus faecalis mevalonate kinase (2004), Protein Sci., 13, 687-693.
[Sgraja 2007] Sgraja, T.; Smith, T.K.; Hunter, W.N. Structure, substrate recognition and reactivity of Leishmania major mevalonate kinase (2007), BMC Struct. Biol., 7, 20.
[Hoffmann 2005] Hoffmann, F.; Lohse, P.; Stojanov, S.; Shin, Y.S.; Renner, E.D.; Kery, A.; Zellerer, S.; Belohradsky, B.H. Identification of a novel mevalonate kinase gene mutation in combination with the common MVK V377I substitution and the low-penetrance TNFRSF1A R92Q mutation (2005), Eur. J. Hum. Genet., 13, 510-512.
[Qiu 2006] Qiu, Y.; Li, D. Bifunctional inhibitors of mevalonate kinase and mevalonate 5-diphosphate decarboxylase (2006), Org. Lett., 8, 1013-1016.
[Andreassi 2007] Andreassi, J.L.; Bilder, P.W.; Vetting, M.W.; Roderick, S.L.; Leyh, T.S. Crystal structure of the Streptococcus pneumoniae mevalonate kinase in complex with diphosphomevalonate (2007), Protein Sci., 16, 983-989.
[Murphy 2007] Murphy, C.; Murray, A.M.; Meaney, S.; Gafvels, M. Regulation by SREBP-2 defines a potential link between isoprenoid and adenosylcobalamin metabolism (2007), Biochem. Biophys. Res. Commun., 355, 359-364.
[Fu 2008] Fu, Z.; Voynova, N.E.; Herdendorf, T.J.; Miziorko, H.M.; Kim, J.J. Biochemical and structural basis for feedback inhibition of mevalonate kinase and isoprenoid metabolism (2008), Biochemistry, 47, 3715-3724.
[Chu 2007] Chu, X.; Yu, W.; Wu, L.; Liu, X.; Li, N.; Li, D. Effect of a disulfide bond on mevalonate kinase (2007), Biochim. Biophys. Acta, 1774, 1571-1581.
[Schirra 2007] Schirra, F.; Richards, S.M.; Sullivan, D.A. Androgen influence on cholesterogenic enzyme mRNA levels in the mouse meibomian gland (2007), Curr. Eye Res., 32, 393-398.
[Ikeda 2008] Ikeda, S.; Nakamura, K.; Kogure, K.; Omori, Y.; Yamashita, S.; Kubota, K.; Mizutani, T.; Miyamoto, K.; Minegishi, T. Effect of estrogen on the expression of luteinizing hormone-human chorionic gonadotropin receptor messenger ribonucleic acid in cultured rat granulosa cells (2008), Endocrinology, 149, 1524-1533.
[van der hilst 2008] van der hilst, J.C.H.; Kluve-Beckerman, B.; Bodar, E.J.; van der Meer, J.W.M.; Drenth, J.P.H.; Simon, A. Lovastatin inhibits formation of AA amyloid (2008), J. Leukocyte Biol., 83, 1295-1299.
[Wang 2007] Wang, L.; Nair, A.K.; Menon, K.M. Ribonucleic acid binding protein-mediated regulation of luteinizing hormone receptor expression in granulosa cells: relationship to sterol metabolism (2007), Mol. Endocrinol., 21, 2233-2241.
[Potter 1997b] Potter, D.; Miziorko, H.M. Identification of catalytic residues in human mevalonate kinase (1997), J. Biol. Chem., 272, 25449-25454.
[Kudoh 2009] Kudoh, T.; Park, C.S.; Lefurgy, S.T.; Sun, M.; Michels, T.; Leyh, T.S.; Silverman, R.B. Mevalonate analogues as substrates of enzymes in the isoprenoid biosynthetic pathway of Streptococcus pneumoniae (2009), Bioorg. Med. Chem., 18, 1124-1134.
[Takase 2009] Takase, H.; Yano, S.; Yamaguchi, T.; Kanazawa, I.; Hayashi, K.; Yamamoto, M.; Yamauchi, M.; Sugimoto, T. Parathyroid hormone upregulates BMP-2 mRNA expression through mevalonate kinase and Rho kinase inhibition in osteoblastic MC3T3-E1 cells (2009), Horm. Metab. Res., 41, 861-865.
[Primak 2011] Primak, Y.A.; Du, M.; Miller, M.C.; Wells, D.H.; Nielsen, A.T.; Weyler, W.; Beck, Z.Q. Characterization of a feedback-resistant mevalonate kinase from the archaeon Methanosarcina mazei (2011), Appl. Environ. Microbiol., 77, 7772-7778.
[Kumari 2015] Kumari, U.; Vishwakarma, R.K.; Sonawane, P.; Abbassi, S.; Khan, B.M. Biochemical characterization of recombinant mevalonate kinase from Bacopa monniera (2015), Int. J. Biol. Macromol., 72, 776-783.
[Nyati 2015] Nyati, P.; Rivera-Perez, C.; Noriega, F.G. Negative feedbacks by isoprenoids on a mevalonate kinase expressed in the corpora allata of mosquitoes (2015), PLoS ONE, 10, e0143107.
[Chen 2017] Chen, Q.; Yan, J.; Meng, X.; Xu, F.; Zhang, W.; Liao, Y.; Qu, J. Molecular cloning, characterization, and functional analysis of acetyl-CoA C-acetyltransferase and mevalonate kinase genes involved in terpene trilactone biosynthesis from Ginkgo biloba (2017), Molecules, 22, 74 .
[Li 2020] Li, M.; Min, W.; Wang, J.; Wang, L.; Li, Y.; Zhou, N.; Yang, Z.; Qian, Q. Effects of mevalonate kinase interference on cell differentiation, apoptosis, prenylation and geranylgeranylation of human keratinocytes are attenuated by farnesyl pyrophosphate or geranylgeranyl pyrophosphate (2020), Exp. Therap. Med., 19, 2861-2870 .
[Duarte 2018] Duarte, D.P.; Ferreira, E.R.; Lima, F.M.; Batista, F.; De Groote, M.; Horjales, E.; Miletti, L.C.; Bahia, D. Molecular characterization of Trypanosoma evansi mevalonate kinase (TeMVK) (2018), Front. Cell. Infect. Microbiol., 8, 223 .
[Glinos 2018] Glinos, G.; Pastar, I.; Giubellino, A.; Tomic-Canic, M.; Miteva, M.; Stone, R. Novel mevalonate kinase missense mutation in a patient with disseminated superficial actinic porokeratosis (2018), JAAD Case Rep., 4, 340-343 .
[Miller 2018] Miller, B.R.; Kung, Y. Structural insight into substrate and product binding in an archaeal mevalonate kinase (2018), PLoS ONE, 13, e0208419 .